# Erwinia phage exonuclease
KEGG ortholog K27302
